One subsystem of iDPM21RW: Model of Dolosigranulum pigrum 83VPs KB5 (BioModels MODEL2012220003), a genome-scale metabolic model of Dolosigranulum pigrum: 1 reaction.

1. 3-hydroxyadipyl-CoA dehydrogenase (NAD+), EC 1.1.1.35, 1.1.1.157
   (3S)-3-Hydroxyadipyl-CoA + NAD+ <-> H+ + NADH + 3-Oxoadipyl-CoA  (cytosol)

Subsystem: Caprolactam degradation - general